SPECC1: innate immunity interactions
Curated in InnateDB. Organism: Homo sapiens.

RNF2 (RING1B) physically associates with SPECC1 (physical association). anti bait coimmunoprecipitation, epithelial cell, prostate gland, PMID 24457600